Li+ (cpd27384) in ModelSEED biochemistry

formula Li, charge 1, mass 7.0; SMILES [Li+]; InChIKey HBBGRARXTFLTSG-UHFFFAOYSA-N

Synonyms: LITHIUM ION; Li(+); LiI; Lithium, ion (Li1+); lithium cation; lithium ion; lithium(1+); lithium(1+) ion

MetaCyc LI+; ChEBI 49713

Formed in:
- Melibiose [outside] + Li+ [outside] <=> Melibiose [inside] + Li+ [inside] (rxn29107)
- 2 H+ [outside] + Li+ [inside] <=> 2 H+ [inside] + Li+ [outside] (rxn46534)